SLC35B2 (Homo sapiens): relations recorded in Comparative Toxicogenomics Database
Gene-to-gene relations here were derived automatically, often by joining two papers through a shared chemical. They need not mean that one gene acts on the other.

SLC35B2 is affected by (-)-epigallocatechin 3-gallate [PMID 22079256]; CGP 52608 [PMID 28238834]; Delta(9)-tetrahydrocannabinol [PMID 29691375]; FR900359 [PMID 37730182]; acrolein [PMID 32699268]; alpha-pinene [PMID 32699268]; aristolochic acid A [PMID 33212167]; benzo[a]pyrene [PMID 27901495]; cadmium atom [PMID 35301059]; chloropicrin [PMID 26352163]; copper(II) sulfate [PMID 19549813]; coumarin [PMID 35688186]; cyclosporin A [PMID 24907557, 25562108]; ivermectin [PMID 32959892]; ozone [PMID 32699268]; paracetamol [PMID 21420995]; perfluorooctanoic acid [PMID 26879310]; potassium chromate [PMID 22079256]; valproic acid [PMID 25979313]; volatile organic compound [PMID 32699268].
SLC35B2 is in a complex with RORA.